MNXR104997: Transport of L-Tyrosine into the cell and efflux of L-Phenylalanine out of the cell by LAT2 on the basolateral surfaces of kidney and intestine and Amino Acid-Polyamine-Organocation (APC)

Reaction: L-phenylalanine (MNXM741664) [side 1] + L-tyrosine (MNXM76) [side 2] = L-phenylalanine (MNXM741664) [side 2] + L-tyrosine (MNXM76) [side 1]
Mass and charge balanced. Transport between compartments.
Compounds:
- L-phenylalanine (MNXM741664; chebi:58095), C9H11NO2, charge 0, SMILES [NH3+][C@@H](CC1=CC=CC=C1)C(=O)[O-]
- L-tyrosine (MNXM76; chebi:58315), C9H11NO3, charge 0, SMILES [NH3+][C@@H](CC1=CC=C(O)C=C1)C(=O)[O-]
EC numbers: 2.A.3.8.1

The same reaction in each source database:
- BiGG TYRPHELAT2tc (Transport of L-Tyrosine into the cell and efflux of L-Phenylalanine out of the cell by LAT2 on the basolateral surfaces of kidney and intestine and Amino Acid-Polyamine-Organocation (APC)): L-Tyrosine [cytosol] + L-Phenylalanine [extracellular] = L-Phenylalanine [cytosol] + L-Tyrosine [extracellular]
- VMH TYRPHELAT2tc: L-phenylalanine [cytosol] + L-tyrosine [extracellular] => L-tyrosine [cytosol] + L-phenylalanine [extracellular]
- VMH r1618: L-tyrosine [cytosol] + L-phenylalanine [extracellular] => L-phenylalanine [cytosol] + L-tyrosine [extracellular]
